A KEGG ortholog group

Functional classification:
KEGG Orthology (KO) > Brite Hierarchies > Protein families: genetic information processing > Transcription machinery
Transcription machinery > Prokaryotic type > Bacterial type > RNA polymerase > Sigma factors

Name of this ortholog: RNA polymerase sigma-E/F/G factor
KEGG ortholog K03091
Symbol: sigE_F_G

Genes in model organisms:
Bacillus subtilis subsp. subtilis 168: sigE, sigG, sigF

Cross-references:
COG: COG1191
GO: 0016987

References:
Yudkin MD. Structure and function in a Bacillus subtilis sporulation-specific sigma factor: molecular nature of mutations in spoIIAC. J Gen Microbiol 133:475-81 (1987) PMID:3116160
Potvin E et al. Sigma factors in Pseudomonas aeruginosa. FEMS Microbiol Rev 32:38-55 (2008) PMID:18070067
